Text mining of the figure suggests these Homo sapiens genes: EGFR, NOX1, NOXO1, NOXA1

Caption: Mechanisms involved on CCN2(IV) responses in VSMCs. CCN2(IV) binds to EGFR and activates Nox1 leading to O2•− production. CCN2(IV) through this signaling mechanism increases protein nitrosylation and endothelial dysfunction. In addition, O2•−, acting as a second messenger, activates the NF-κB pathway and induces its related proinflammatory genes.
Paper: The C-Terminal Module IV of Connective Tissue Growth Factor, Through EGFR/Nox1 Signaling, Activates the NF-κB Pathway and Proinflammatory Factors in Vascular Smooth Muscle Cells. Raúl R. Rodrigues-Diez, et al. Antioxid Redox Signal. 2015 Jan 1;22(1):29-47. PMC4270131, FIG. 10.
Pathway figure: C-Terminal Module IV of Connective Tissue Growth Factor, Through EGFR/Nox1 Signaling, Activates the NFKB Pathway and Proinflammatory Factors in Vascular Smooth Muscle Cells
